Graphical abstract
Butyrate-producing commensal bacteria confers colon immune defense function via enhancing H4K31 Crotonylation of macrophages. Jianmin Wu, et al. Microbiome. 2026;14(NA). PMC12771918, F8

Graphical abstract. This schematic diagram illustrates the role of butyrate-producing microbiota, C. butyricum SLZX19-05 included, in increasing the expression of macrophage lysozyme in colonic lamina propria. Butyrate from C. butyricum SLZX19-05 can enter the β oxidation pathway and enhance the H4K31 Crotonylation via mTORC1-HDAC3/8 pathway to improve lysozyme expression. Lysozyme can exert direct and indirect anti-pathogen effects through the innate immune pathways
